Organism: Homo sapiens

Ligands in cell-cell communication lists:
GDF3 (Growth/differentiation factor 3): listed by NicheNet v2, connectomeDB2020; secreted ligand; PMID 28126904
NODAL (Nodal homolog): listed by NicheNet v2, connectomeDB2020; secreted ligand; PMID 28126904
LEFTY1 (Left-right determination factor 1): listed by CellPhoneDB v5; Signaling by Left-right determination factor; ligand-receptor; inhibitory; PMID 22710174
LEFTY2 (Left-right determination factor 2): listed by CellPhoneDB v5; Signaling by Left-right determination factor; ligand-receptor; inhibitory; PMID 22710174

Receptor: TDGF1